Text mining of the figure suggests these Homo sapiens genes: ACE, MMP2, MMP9

Caption: Angiotensin II signaling pathway underlying vascular aging.
Paper: Recent Progress in Vascular Aging: Mechanisms and Its Role in Age-related Diseases. Xianglai Xu, et al. Aging Dis. 2017 Jul;8(4):486-505. PMC5524810, Figure 1
Pathway figure: Angiotensin II signaling pathway underlying vascular aging
